Reaction: ATP + 1D-myo-Inositol 1,4,5,6-tetrakisphosphate <-> ADP + 1D-myo-Inositol 1,3,4,5,6-pentakisphosphate (SABIO-RK)

Arabidopsis thaliana: inositol-polyphosphate multikinase (EC 2.7.1.151), IPK2a (Q9LY23). Source: Molecular and biochemical characterization of two plant inositol polyphosphate 6-/3-/5-kinases (PMID 12226109).
  1D-myo-Inositol 1,4,5,6-tetrakisphosphate + ATP => ADP + 1D-myo-Inositol 1,3,4,5,6-pentakisphosphate; recombinant; pH 7.5, 37 °C; concentration(1D-myo-Inositol 1,4,5,6-tetrakisphosphate) 2.5e-07 to 2e-05 M, concentration(unknown compound) 0.005 to 0.01 mg/ml, Km(1D-myo-Inositol 1,4,5,6-tetrakisphosphate) 3.17e-05 ± 8.3e-06 M, concentration(ATP) 0.001 M, Vmax/Km(1D-myo-Inositol 1,4,5,6-tetrakisphosphate) 0.06167 l g^-1 s^-1, Vmax 1.933e-06 ± 3.833e-07 mol s^-1 g^-1